Reaction: (S)-dihydroorotate:NADP+ oxidoreductase
KEGG reaction R01866

Equation
(S)-Dihydroorotate + NADP+ <=> Orotate + NADPH + H+

Compounds
  NADPH (C00005, C21H30N7O17P3)
  NADP+ (C00006, C21H29N7O17P3)
  H+ (C00080, H)
  Orotate (C00295, C5H4N2O4)
  (S)-Dihydroorotate (C00337, C5H6N2O4)

Substrate-product pairs
  NADPH / NADP+ (RC00001)
  Orotate / (S)-Dihydroorotate (RC00051)

Enzymes
  dihydroorotate dehydrogenase (NADP+) (EC 1.3.1.15)

Cross-references
  RHEA: 14864
